Organism: Neisseria gonorrhoeae

Member: dTDP-glucose 4,6-dehydratase, gene rfbB, UniProt P37761, EC 4.2.1.46
  dTDP-alpha-D-glucose = dTDP-4-dehydro-6-deoxy-alpha-D-glucose + H2O [RHEA:17221]
  Cofactors: NAD(+)
  Evidence for the pathway: by similarity
Member: dTDP-4-dehydrorhamnose 3,5-epimerase, gene rfbC, UniProt P37763, EC 5.1.3.13
  dTDP-4-dehydro-6-deoxy-alpha-D-glucose = dTDP-4-dehydro-beta-L-rhamnose [RHEA:16969]
  Evidence for the pathway: by similarity

Pathway: LPS O-antigen biosynthesis (bacterial outer membrane biogenesis) in Neisseria gonorrhoeae.
